EC 3.1.3.33: polynucleotide 5'-phosphatase (BRENDA)
Reaction: a 5'-phosphopolynucleotide + H2O = a polynucleotide + phosphate
Class: Hydrolases > Acting on ester bonds > Phosphoric-monoester hydrolases
Synonyms: Tpase, 5'-polynucleotidase, phosphatase, polynucleotide 5-, mRNA 5'-triphosphatase, Polynucleotide 5'-triphosphatase

Protein:
- B, induced by T4am82; Escherichia coli [Becker 1967]

Natural substrates and products:
- 5'-phosphyl-terminated DNA + H2O -> ?; Escherichia coli [Becker 1967]

Metals and ions:
- no cleavage in absence of divalent metal ion; Escherichia coli [Becker 1967]
- CoCl2 (divalent metal required, 30% the rate observed with MgCl2); Escherichia coli [Becker 1967]
- MgCl2 (divalent metal required); Escherichia coli [Becker 1967]
- MnCl2 (divalent metal required, 60% the rate observed with MgCl2); Escherichia coli [Becker 1967]

Inhibitors (-):
- p-hydroxymercuribenzoate (in absence of sulfhydryl compounds); Escherichia coli [Becker 1967]

Specific activity:
- 2460 µmol/min/mg; Escherichia coli [Becker 1967]

pH optimum:
- 6.5; Escherichia coli [Becker 1967]

pH range:
- 5.5-6.8 (50% of maximal activity at pH 5.5 and pH 6.8); Escherichia coli [Becker 1967]

Purification:
- induced by T4am82; Escherichia coli [Becker 1967]

References:
[Becker 1967] Becker, A.; Hurwitz, J. The enzymatic cleavage of phosphate termini from polynucleotides (1967), J. Biol. Chem., 242, 936-950.